ACAA1 (Homo sapiens): relations recorded in Comparative Toxicogenomics Database
Pathway Commons computed the links between genes from records about chemicals. Many just mean that two genes share a chemical or a treatment in the cited papers.

ACAA1 has its expression controlled by NOG [PMID 27188386]; PPARG [PMID 16197558].
ACAA1 is affected by Bisphenol B [PMID 34186270]; GW 7647 [PMID 22465071, 30611723]; Gold [PMID 36057382]; O-methyleugenol [PMID 32234424]; aflatoxin B1 [PMID 20106945, 22100608]; all-trans-retinoic acid [PMID 33167477]; aristolochic acid A [PMID 33212167]; benzo[a]pyrene [PMID 27901495, 32234424]; bis(2-ethylhexyl) phthalate [PMID 31163220]; bisphenol A [PMID 21786754, 30903817, 34186270, 37567409]; bisphenol F [PMID 34186270]; cadmium atom [PMID 35301059]; ciglitazone [PMID 16197558]; cisplatin [PMID 27392435, 27594783]; copper(II) sulfate [PMID 19549813]; cyclosporin A [PMID 20106945, 25562108, 27989131]; dorsomorphin [PMID 27188386]; farnesol [PMID 30611723]; fenofibrate [PMID 18565798, 24752549, 27071702]; hydralazine [PMID 17183730]; hydrogen peroxide [PMID 18951874]; isotretinoin [PMID 20436886]; ivermectin [PMID 32959892]; obeticholic acid [PMID 27939613]; ochratoxin A [PMID 19287073].
ACAA1 is affected by oleic acid [PMID 30611723]; paracetamol [PMID 15084756, 22230336, 29067470]; phenylmercury acetate [PMID 26272509, 27188386]; sodium arsenite [PMID 29301061]; theophylline [PMID 18951874]; valproic acid [PMID 17183730, 23179753, 25979313, 29154799].